ADP-L-glycero-beta-D-manno-heptose biosynthesis in Marinomonas sp. (strain MWYL1)

Class: Nucleotide-sugar biosynthesis

Sub-pathway: ADP-L-glycero-beta-D-manno-heptose from D-glycero-beta-D-manno-heptose 7-phosphate
Step 1 of 4: Bifunctional protein HldE, gene hldE (Mmwyl1_3475), UniProt A6W0Z9, EC 2.7.1.167, 2.7.7.70
  D-glycero-beta-D-manno-heptose 7-phosphate + ATP = D-glycero-beta-D-manno-heptose 1,7-bisphosphate + ADP + H(+) [RHEA:27473]
  D-glycero-beta-D-manno-heptose 1-phosphate + ATP + H(+) = ADP-D-glycero-beta-D-manno-heptose + diphosphate [RHEA:27465]
  Evidence for the pathway: by sequence model
Step 3 of 4: Bifunctional protein HldE, gene hldE (Mmwyl1_3475), UniProt A6W0Z9, EC 2.7.1.167, 2.7.7.70
  D-glycero-beta-D-manno-heptose 7-phosphate + ATP = D-glycero-beta-D-manno-heptose 1,7-bisphosphate + ADP + H(+) [RHEA:27473]
  D-glycero-beta-D-manno-heptose 1-phosphate + ATP + H(+) = ADP-D-glycero-beta-D-manno-heptose + diphosphate [RHEA:27465]
  Function: Catalyzes the phosphorylation of D-glycero-D-manno-heptose 7-phosphate at the C-1 position to selectively form D-glycero-beta-D-manno-heptose-1,7-bisphosphate.
  Function: Catalyzes the ADP transfer from ATP to D-glycero-beta-D-manno-heptose 1-phosphate, yielding ADP-D-glycero-beta-D-manno-heptose.
  Evidence for the pathway: by sequence model
